(5Z,13E)-11alpha-Hydroxy-9,15-dioxoprost-5,13-dienoate
KEGG compound C04707
Also called: 15-Keto-prostaglandin E2

[Properties]
* Formula: C20H30O5
* Exact mass: 350.2093
* Mol weight: 350.45

[Reactions]
* Prostaglandin E2 + NAD+ <=> (5Z,13E)-11alpha-Hydroxy-9,15-dioxoprost-5,13-dienoate + NADH + H+ (R02580, EC 1.1.1.141)
* (5Z)-11alpha-Hydroxy-9,15-dioxoprostanoate + NAD+ <=> (5Z,13E)-11alpha-Hydroxy-9,15-dioxoprost-5,13-dienoate + NADH + H+ (R04556, EC 1.3.1.48)
* (5Z)-11alpha-Hydroxy-9,15-dioxoprostanoate + NADP+ <=> (5Z,13E)-11alpha-Hydroxy-9,15-dioxoprost-5,13-dienoate + NADPH + H+ (R04557, EC 1.3.1.48)

[Pathways]
* Arachidonic acid metabolism (map00590)

[Classification]
* Lipids > FA  Fatty acyls > FA03 Eicosanoids > FA0301 Prostaglandins

[Cross-references]
* CAS: 26441-05-4
* PubChem: 7280
* ChEBI: 15547
* LIPIDMAPS: LMFA03010030
* NIKKAJI: J346.055J
